Caption: RSV infection induces a response balanced by pro-inflammatory and tissue repair pathways. RSV infects multiple cell types in the lung, including macrophages, which result in the initial production of pro-inflammatory cytokines and chemokines that also recruit more inflammatory cells such as monocytes. The production of inflammatory cytokines and COX-2 leads to the differentiation of CAM as well as the resulting observed pathology. Later, through a complex process that is IL-4Rα-, TLR4-, IFN-β- and LO-dependent, AAM differentiation occurs, counteracting the earlier inflammatory insults through (i) production of anti-inflammatory cytokines such as IL-10, (ii) induction and activation of PPARγ through TLR4, (iii) induction and activation of the 5- and 15-LO pathway preventing further production of COX-2 and the damaging prostaglandins and (iv) repair of damaged tissue through production of enzymes such as FIZZ1 and Ym1. Although the induction of AAM is beneficial to the host initially, if the AAM phenotype persists, it may lead to hypersensitivity to allergic triggers such as HDM.
Paper: Enhanced allergic responsiveness after early childhood infection with respiratory viruses: Are long-lived alternatively activated macrophages the missing link?. Achsah D. Keegan, et al. Pathog Dis. 2016 Jul 1;74(5):ftw047. PMC5985486, Figure 3
Pathway figure: RSV infection induces a response balanced by pro-inflammatory and tissue repair pathways
